organic solute transporter subunit alpha
KEGG ortholog K14360
Symbol: OSTALPHA, OSTA, SLC51A1

Pathways:
Bile secretion (map04976)

Diseases:
Progressive familial intrahepatic cholestasis (H00624)

Functional classification:
KEGG Orthology (KO) > Brite Hierarchies > Protein families: signaling and cellular processes > Transporters
Transporters > Solute carrier family (SLC) > SLC51: Transporter of steroid-derived molecules

Genes in model organisms:
Homo sapiens (human): SLC51A
Mus musculus (house mouse): Slc51a
Drosophila melanogaster (fruit fly): CG6836
Caenorhabditis elegans (nematode): osta-2, osta-3
Rattus norvegicus (rat): Slc51a
Danio rerio (zebrafish): slc51a

Cross-references:
TC: 2.A.82.1

References:
Seward DJ et al. Functional complementation between a novel mammalian polygenic transport complex and an evolutionarily ancient organic solute transporter, OSTalpha-OSTbeta. J Biol Chem 278:27473-82 (2003) doi:10.1074/jbc.M301106200
Ballatori N et al. OST alpha-OST beta: a key membrane transporter of bile acids and conjugated steroids. Front Biosci 14:2829-44 (2009) doi:10.2741/3416
Kosters A and Karpen SJ. Bile acid transporters in health and disease. Xenobiotica 38:1043-71 (2008) doi:10.1080/00498250802040584
